Organism: Homo sapiens
Source: UniProt tissue, tissue

Members (2):
- LAMP5, UNC93B1

Category: Plasmocytoid dendritic cells